EC 3.1.4.17: 3',5'-cyclic-nucleotide phosphodiesterase (BRENDA) (part 5 of 5)

Zhang, F.; Qi, Y.; Zhou, K.; Zhang, G.; Linask, K.; Xu, H. The cAMP phosphodiesterase Prune localizes to the mitochondrial matrix and promotes mtDNA replication by stabilizing TFAM (2015), EMBO Rep., 16, 520-527 .
Organisms: Drosophila melanogaster
Substrates and products: 3',5'-cAMP + H2O -> 5'-AMP; 3',5'-cGMP + H2O -> 5'-GMP
Inhibitors (-): 3-isobutyl-1-methylxanthine
KM: 0.01797 mM for 3',5'-cGMP (pH and temperature not specified in the publication); 0.01942 mM for 3',5'-cAMP (pH and temperature not specified in the publication)
kcat: 0.00123 s-1 for 3',5'-cGMP (pH and temperature not specified in the publication); 0.00206 s-1 for 3',5'-cAMP (pH and temperature not specified in the publication)
Function: physiological function (the enzyme stabilizes mitochondrial transcription factor A and promotes mitochondrial DNA replication through downregulation of mitochondrial cAMP signaling)
Localisation: mitochondrial matrix
Cloning: expressed in Escherichia coli Rosetta 2(DE3) cells
Purification: Ni-NTA column chromatography
Names used: Prune

Matange, N. Revisiting bacterial cyclic nucleotide phosphodiesterases cyclic AMP hydrolysis and beyond (2015), FEMS Microbiol. Lett., 362, fnv183 .
Organisms: Anabaena sp., Myxococcus xanthus, Pseudomonas aeruginosa, Mycobacterium tuberculosis
Protein: Rv0805 (P9WP65) [Mycobacterium tuberculosis]
Substrates and products: 2',3'-cAMP + H2O -> ? [Myxococcus xanthus, Mycobacterium tuberculosis]; 3',5'-cAMP + H2O -> 5'-AMP [Pseudomonas aeruginosa, Myxococcus xanthus, Anabaena sp., Mycobacterium tuberculosis]; 3',5'-cGMP + H2O -> 5'-GMP [Pseudomonas aeruginosa, Anabaena sp., Mycobacterium tuberculosis]; 5'-AMP + H2O -> ? [Myxococcus xanthus]; 5'-ATP + H2O -> ? [Myxococcus xanthus]
Metals and ions: Co2+ (activates) [Mycobacterium tuberculosis]; Co2+ (activates isoform PdeB) [Myxococcus xanthus]; Fe2+ (required) [Pseudomonas aeruginosa]; Fe2+ (activates) [Anabaena sp.]; Fe3+ (required) [Pseudomonas aeruginosa]; Fe3+ (activates) [Mycobacterium tuberculosis]; Mg2+ (activates) [Mycobacterium tuberculosis]; Mn2+ (activates) [Anabaena sp., Mycobacterium tuberculosis]; Mn2+ (activates isoforms PdeA and PdeB) [Myxococcus xanthus]
KM: 0.003 mM for 3',5'-cAMP (isoform PdeA, pH and temperature not specified in the publication) [Myxococcus xanthus]; 0.005 mM for 3',5'-cAMP (isoform PdeB, pH and temperature not specified in the publication) [Myxococcus xanthus]; 0.007 mM for 3',5'-cAMP (pH and temperature not specified in the publication) [Pseudomonas aeruginosa]; 0.045 mM for 3',5'-cAMP (pH and temperature not specified in the publication) [Anabaena sp.]; 0.35 mM for 3',5'-cAMP (pH and temperature not specified in the publication) [Mycobacterium tuberculosis]
Function: physiological function (isoforms PdeA and PdeB participate in osmotic adaptation and temperature adaptation) [Myxococcus xanthus]; physiological function (the enzyme participates in cell wall permeability and virulence) [Anabaena sp., Mycobacterium tuberculosis]; physiological function (the enzyme participates in twitching motility and virulence factor expression) [Pseudomonas aeruginosa]
Names used: CpdA [Pseudomonas aeruginosa, Anabaena sp.]; cyclic nucleotide phosphodiesterase [Pseudomonas aeruginosa, Myxococcus xanthus, Anabaena sp., Mycobacterium tuberculosis]; PDE [Pseudomonas aeruginosa, Myxococcus xanthus, Anabaena sp., Mycobacterium tuberculosis]; PdeA (isoform) [Myxococcus xanthus]; PdeB (isoform) [Myxococcus xanthus]; Rv0805 [Mycobacterium tuberculosis]

Schulte, J.; Baumgart, M.; Bott, M. Identification of the cAMP phosphodiesterase CpdA as novel key player in cAMP-dependent regulation in Corynebacterium glutamicum (2017), Mol. Microbiol., 103, 534-552 .
Organisms: Corynebacterium glutamicum, Corynebacterium glutamicum ATCC 13032
Natural substrates and products: 3',5'-cAMP + H2O -> 5'-AMP [Corynebacterium glutamicum, Corynebacterium glutamicum ATCC 13032]
Substrates and products: 3',5'-cGMP + H2O -> 5'-GMP [Corynebacterium glutamicum, Corynebacterium glutamicum ATCC 13032]; bis-(4-nitrophenyl) phosphate + H2O -> 4-nitrophenyl phosphate + 4-nitrophenol [Corynebacterium glutamicum, Corynebacterium glutamicum ATCC 13032]; the enzyme is unable to dephosphorylate 5'-AMP [Corynebacterium glutamicum, Corynebacterium glutamicum ATCC 13032]
Metals and ions: Zn2+ (contains 2.8 zinc atoms per molecule of purified enzyme) [Corynebacterium glutamicum]
KM: 1.23 mM for 3',5'-cGMP (apparent value, at pH 7.5 and 30°C) [Corynebacterium glutamicum]; 2.54 mM for 3',5'-cAMP (apparent value, at pH 7.5 and 30°C) [Corynebacterium glutamicum]
kcat: 18.1 s-1 for 3',5'-cAMP (apparent value, at pH 7.5 and 30°C) [Corynebacterium glutamicum]
Function: malfunction (a deletion mutant shows a 2fold increased cAMP level on D-glucose and reduced growth rates on carbon sources) [Corynebacterium glutamicum]; physiological function (the enzyme plays a key role in the control of the cellular cAMP concentration and transcriptional regulator GlxR activity and is crucial for optimal metabolism and growth of Corynebacterium glutamicum) [Corynebacterium glutamicum]
Subunits: dimer or tetramer (gel filtration) [Corynebacterium glutamicum]
pH optimum: 6.5-7 [Corynebacterium glutamicum]
Temperature optimum: 65-70 °C [Corynebacterium glutamicum]
Cloning: expressed in Escherichia coli [Corynebacterium glutamicum]
Purification: Ni-NTA column chromatography and Superdex 200 gel filtration [Corynebacterium glutamicum]
Names used: cAMP phosphodiesterase [Corynebacterium glutamicum]; cAMP-PDE [Corynebacterium glutamicum]; cg2761 [Corynebacterium glutamicum]; CpdA [Corynebacterium glutamicum]

Patel, N.S.; Klett, J.; Pilarzyk, K.; Lee, D.I.; Kass, D.; Menniti, F.S.; Kelly, M.P. Identification of new PDE9A isoforms and how their expression and subcellular compartmentalization in the brain change across the life span (2018), Neurobiol. Aging, 65, 217-234 .
Organisms: Homo sapiens, Mus musculus
Natural substrates and products: 3',5'-cAMP + H2O -> 5'-AMP [Mus musculus, Homo sapiens]; 3',5'-cGMP + H2O -> 5'-GMP (highest affinity for 3',5'-cGMP) [Mus musculus, Homo sapiens]
Expression: down-regulated (enzyme mRNA expression/localization dramatically changes across neurodevelopment) [Mus musculus]; up-regulated (PDE9A mRNA is elevated in the aged human hippocampus with dementia when there is a history of traumatic brain injury) [Homo sapiens]
Localisation: cytosol (PDE9A localizes to the cytosol in the bladder) [Mus musculus, Homo sapiens]; membrane (PDE9A localizes to the membrane in all organs except the bladder) [Mus musculus, Homo sapiens]; nucleus (PDE9A localizes to the nucleus in the brain) [Mus musculus, Homo sapiens]
Source tissue: brain [Mus musculus, Homo sapiens]; brain cortex cell line [Mus musculus, Homo sapiens]; cerebellum [Mus musculus, Homo sapiens]; hippocampus [Mus musculus, Homo sapiens]; lung [Mus musculus, Homo sapiens]; Purkinje layer [Mus musculus, Homo sapiens]; striatum [Mus musculus, Homo sapiens]
Subunits: x * 100000, isoform PDE9X-100, SDS-PAGE [Mus musculus, Homo sapiens]; x * 120000, isoform PDE9X-120, SDS-PAGE [Mus musculus, Homo sapiens]; x * 175000, isoform PDE9X-175, SDS-PAGE [Mus musculus, Homo sapiens]; x * 50000, isoform PDE9A6, SDS-PAGE [Mus musculus, Homo sapiens]
Names used: 3',5'-cyclic nucleotide phosphodiesterase [Mus musculus, Homo sapiens]; PDE9A6 (isoform) [Mus musculus, Homo sapiens]; PDE9X-100 (isoform) [Mus musculus, Homo sapiens]; PDE9X-120 (isoform) [Mus musculus, Homo sapiens]; PDE9X-175 (isoform) [Mus musculus, Homo sapiens]

Baliga, R.S.; Preedy, M.E.J.; Dukinfield, M.S.; Chu, S.M.; Aubdool, A.A.; Bubb, K.J.; Moyes, A.J.; Tones, M.A.; Hobbs, A.J. Phosphodiesterase 2 inhibition preferentially promotes NO/guanylyl cyclase/cGMP signaling to reverse the development of heart failure (2018), Proc. Natl. Acad. Sci. USA, 115, E7428-E7437 .
Organisms: Mus musculus
Protein: Pde2a (Q922S4)
Natural substrates and products: 3',5'-cGMP + H2O -> 5'-GMP
Function: malfunction (blockade of isoform PDE2 promotes cGMP signaling to offset the pathogenesis of experimental heart failure (induced by pressure overload or sympathetic hyperactivation), reversing the development of left ventricular hypertrophy, compromised contractility, and cardiac fibrosis)
Source tissue: cardiomyocyte cell line; heart
Names used: PDE2A; phosphodiesterase 2